Folic Acid (part 27 of 43)
Mus musculus, Comparative Toxicogenomics Database, MeSH D005492

- [Methionine deficiency co-treated with Choline deficiency co-treated with Folic Acid deficiency] results in increased expression of P2RY6 mRNA (PMID 20938992)
- [Methionine deficiency co-treated with Choline deficiency co-treated with Folic Acid deficiency] results in increased expression of P3H3 mRNA (PMID 20938992)
- [1,2-Dimethylhydrazine co-treated with Folic Acid] results in decreased expression of P4HA2 mRNA (PMID 22206623)
- [Methionine deficiency co-treated with Choline deficiency co-treated with Folic Acid deficiency] results in decreased expression of P4HA2 mRNA (PMID 20938992)
- [1,2-Dimethylhydrazine co-treated with Folic Acid] results in decreased expression of P4HB mRNA (PMID 22206623)
- [Methionine deficiency co-treated with Choline deficiency co-treated with Folic Acid deficiency] results in decreased methylation of PA2G4 gene (PMID 20938992)
- [1,2-Dimethylhydrazine co-treated with Folic Acid] results in decreased expression of PABIR1 mRNA (PMID 22206623)
- Folic Acid inhibits the reaction [1,2-Dimethylhydrazine results in decreased expression of PABIR2 mRNA] (PMID 22206623)
- Folic Acid inhibits the reaction [1,2-Dimethylhydrazine results in increased expression of PABPC1 mRNA] (PMID 22206623)
- [Methionine deficiency co-treated with Choline deficiency co-treated with Folic Acid deficiency] results in decreased methylation of PABPC1 gene (PMID 20938992)
- [Methionine deficiency co-treated with Choline deficiency co-treated with Folic Acid deficiency] results in decreased methylation of PACC1 gene (PMID 20938992)
- [Methionine deficiency co-treated with Choline deficiency co-treated with Folic Acid deficiency] results in increased expression of PACRG mRNA (PMID 20938992)
- [1,2-Dimethylhydrazine co-treated with Folic Acid] results in increased expression of PACSIN2 mRNA (PMID 22206623)
- Folic Acid inhibits the reaction [1,2-Dimethylhydrazine results in decreased expression of PADI1 mRNA] (PMID 22206623)
- [1,2-Dimethylhydrazine co-treated with Folic Acid] results in increased expression of PAF1 mRNA (PMID 22206623)
- [1,2-Dimethylhydrazine co-treated with Folic Acid] results in decreased expression of PAFAH1B1 mRNA (PMID 22206623)
- [Methionine deficiency co-treated with Choline deficiency co-treated with Folic Acid deficiency] results in decreased expression of PAFAH2 mRNA (PMID 20938992)
- [1,2-Dimethylhydrazine co-treated with Folic Acid] results in decreased expression of PAGR1A mRNA (PMID 22206623)
- icariin inhibits the reaction [Folic Acid results in decreased expression of PAH protein] (PMID 38272249)
- Folic Acid inhibits the reaction [1,2-Dimethylhydrazine results in increased expression of PAICS mRNA] (PMID 22206623)
- [Methionine deficiency co-treated with Choline deficiency co-treated with Folic Acid deficiency] results in decreased expression of PAICS mRNA (PMID 20938992)
- [1,2-Dimethylhydrazine co-treated with Folic Acid] results in increased expression of PAIP2B mRNA (PMID 22206623)
- [Choline deficiency co-treated with Folic Acid deficiency co-treated with Methionine deficiency] results in increased expression of PAK1 mRNA (PMID 29127188)
- Folic Acid inhibits the reaction [1,2-Dimethylhydrazine results in increased expression of PAK1 mRNA] (PMID 22206623)
- [Methionine deficiency co-treated with Choline deficiency co-treated with Folic Acid deficiency] results in increased expression of PAK1 mRNA (PMID 20938992)
- Folic Acid inhibits the reaction [1,2-Dimethylhydrazine results in decreased expression of PAK2 mRNA] (PMID 22206623)
- [1,2-Dimethylhydrazine co-treated with Folic Acid] results in increased expression of PAK4 mRNA (PMID 22206623)
- [Methionine deficiency co-treated with Choline deficiency co-treated with Folic Acid deficiency] results in increased methylation of PAK4 gene (PMID 20938992)
- [Methionine deficiency co-treated with Choline deficiency co-treated with Folic Acid deficiency] results in decreased expression of PALLD mRNA (PMID 20938992)
- [Methionine deficiency co-treated with Choline deficiency co-treated with Folic Acid deficiency] results in increased expression of PALM mRNA (PMID 20938992)
- [Methionine deficiency co-treated with Choline deficiency co-treated with Folic Acid deficiency] results in increased expression of PAM mRNA (PMID 20938992)
- [Methionine deficiency co-treated with Choline deficiency co-treated with Folic Acid deficiency] results in increased methylation of PAM gene (PMID 20938992)
- [1,2-Dimethylhydrazine co-treated with Folic Acid] results in decreased expression of PAM16 mRNA (PMID 22206623)
- [1,2-Dimethylhydrazine co-treated with Folic Acid] results in increased expression of PAMR1 mRNA (PMID 22206623)
- [1,2-Dimethylhydrazine co-treated with Folic Acid] results in increased expression of PAN2 mRNA (PMID 22206623)
- [1,2-Dimethylhydrazine co-treated with Folic Acid] results in increased expression of PAN3 mRNA (PMID 22206623)
- [1,2-Dimethylhydrazine co-treated with Folic Acid] results in decreased expression of PANK2 mRNA (PMID 22206623)
- [Methionine deficiency co-treated with Choline deficiency co-treated with Folic Acid deficiency] results in increased methylation of PANK3 gene (PMID 20938992)
- [1,2-Dimethylhydrazine co-treated with Folic Acid] results in increased expression of PANX1 mRNA (PMID 22206623)
- [Methionine deficiency co-treated with Choline deficiency co-treated with Folic Acid deficiency] results in increased expression of PANX1 mRNA (PMID 20938992)
- [Methionine deficiency co-treated with Choline deficiency co-treated with Folic Acid deficiency] results in increased methylation of PANX1 gene (PMID 20938992)
- [1,2-Dimethylhydrazine co-treated with Folic Acid] results in decreased expression of PAPOLA mRNA (PMID 22206623)
- [1,2-Dimethylhydrazine co-treated with Folic Acid] results in decreased expression of PAPOLG mRNA (PMID 22206623)
- [1,2-Dimethylhydrazine co-treated with Folic Acid] results in decreased expression of PAPSS1 mRNA (PMID 22206623)
- [1,2-Dimethylhydrazine co-treated with Folic Acid] results in increased expression of PAPSS2 mRNA (PMID 22206623)
- [Methionine deficiency co-treated with Choline deficiency co-treated with Folic Acid deficiency] results in decreased expression of PAPSS2 mRNA (PMID 20938992)
- [1,2-Dimethylhydrazine co-treated with Folic Acid] results in decreased expression of PAQR4 mRNA (PMID 22206623)
- [Methionine deficiency co-treated with Choline deficiency co-treated with Folic Acid deficiency] results in increased methylation of PAQR9 gene (PMID 20938992)
- [1,2-Dimethylhydrazine co-treated with Folic Acid] results in decreased expression of PARG mRNA (PMID 22206623)
- [1,2-Dimethylhydrazine co-treated with Folic Acid] results in decreased expression of PARK7 mRNA (PMID 22206623)
- Folic Acid inhibits the reaction [1,2-Dimethylhydrazine results in increased expression of PARL mRNA] (PMID 22206623)
- [Methionine deficiency co-treated with Choline deficiency co-treated with Folic Acid deficiency] results in increased methylation of PARL gene (PMID 20938992)
- [1,2-Dimethylhydrazine co-treated with Folic Acid] results in decreased expression of PARM1 mRNA (PMID 22206623)
- [1,2-Dimethylhydrazine co-treated with Folic Acid] results in increased expression of PARN mRNA (PMID 22206623)
- [Methionine deficiency co-treated with Choline deficiency co-treated with Folic Acid deficiency] results in decreased methylation of PARN gene (PMID 20938992)
- Folic Acid inhibits the reaction [1,2-Dimethylhydrazine results in increased expression of PARP1 mRNA] (PMID 22206623)
- [Methionine deficiency co-treated with Choline deficiency co-treated with Folic Acid deficiency] results in increased methylation of PARP11 gene (PMID 20938992)
- [1,2-Dimethylhydrazine co-treated with Folic Acid] results in decreased expression of PARP3 mRNA (PMID 22206623)
- [1,2-Dimethylhydrazine co-treated with Folic Acid] results in decreased expression of PARP6 mRNA (PMID 22206623)
- [Methionine deficiency co-treated with Choline deficiency co-treated with Folic Acid deficiency] results in increased expression of PARP8 mRNA (PMID 20938992)
- [1,2-Dimethylhydrazine co-treated with Folic Acid] results in decreased expression of PARP9 mRNA (PMID 22206623)
- Folic Acid inhibits the reaction [1,2-Dimethylhydrazine results in increased expression of PARVA mRNA] (PMID 22206623)
- [Methionine deficiency co-treated with Choline deficiency co-treated with Folic Acid deficiency] results in decreased expression of PARVA mRNA (PMID 20938992)
- [Methionine deficiency co-treated with Choline deficiency co-treated with Folic Acid deficiency] results in increased expression of PASK mRNA (PMID 20938992)
- [1,2-Dimethylhydrazine co-treated with Folic Acid] results in decreased expression of PATL1 mRNA (PMID 22206623)
- [Methionine deficiency co-treated with Choline deficiency co-treated with Folic Acid deficiency] results in decreased methylation of PATL1 gene (PMID 20938992)
- [Methionine deficiency co-treated with Choline deficiency co-treated with Folic Acid deficiency] results in increased methylation of PAWR gene (PMID 20938992)
- [Methionine deficiency co-treated with Choline deficiency co-treated with Folic Acid deficiency] results in decreased methylation of PAX2 gene (PMID 20938992)
- [Methionine deficiency co-treated with Choline deficiency co-treated with Folic Acid deficiency] results in decreased methylation of PAX3 gene (PMID 20938992)
- [Methionine deficiency co-treated with Choline deficiency co-treated with Folic Acid deficiency] results in decreased methylation of PAX6 gene (PMID 20938992)
- [Methionine deficiency co-treated with Choline deficiency co-treated with Folic Acid deficiency] results in increased methylation of PAX7 gene (PMID 20938992)
- [1,2-Dimethylhydrazine co-treated with Folic Acid] results in increased expression of PBDC1 mRNA (PMID 22206623)
- [Methionine deficiency co-treated with Choline deficiency co-treated with Folic Acid deficiency] results in increased expression of PBK mRNA (PMID 20938992)
- [1,2-Dimethylhydrazine co-treated with Folic Acid] results in increased expression of PBX1 mRNA (PMID 22206623)
- [1,2-Dimethylhydrazine co-treated with Folic Acid] results in increased expression of PBX2 mRNA (PMID 22206623)
- [Methionine deficiency co-treated with Choline deficiency co-treated with Folic Acid deficiency] results in decreased methylation of PBX3 gene (PMID 20938992)
- [1,2-Dimethylhydrazine co-treated with Folic Acid] results in decreased expression of PCBD1 mRNA (PMID 22206623)
- [1,2-Dimethylhydrazine co-treated with Folic Acid] results in decreased expression of PCBD2 mRNA (PMID 22206623)
- [1,2-Dimethylhydrazine co-treated with Folic Acid] results in increased expression of PCBP1 mRNA (PMID 22206623)
- [Methionine deficiency co-treated with Choline deficiency co-treated with Folic Acid deficiency] results in decreased methylation of PCBP1 gene (PMID 20938992)
- Folic Acid inhibits the reaction [1,2-Dimethylhydrazine results in decreased expression of PCBP2 mRNA] (PMID 22206623)
- [Methionine deficiency co-treated with Choline deficiency co-treated with Folic Acid deficiency] results in increased methylation of PCBP2 gene (PMID 20938992)
- [Methionine deficiency co-treated with Choline deficiency co-treated with Folic Acid deficiency] results in decreased expression of PCCA mRNA (PMID 20938992)
- [Methionine deficiency co-treated with Choline deficiency co-treated with Folic Acid deficiency] results in decreased methylation of PCDH10 gene (PMID 20938992)
- [Methionine deficiency co-treated with Choline deficiency co-treated with Folic Acid deficiency] results in increased methylation of PCDH7 gene (PMID 20938992)
- [Methionine deficiency co-treated with Choline deficiency co-treated with Folic Acid deficiency] results in increased methylation of PCDHA7 gene (PMID 20938992)
- [Methionine deficiency co-treated with Choline deficiency co-treated with Folic Acid deficiency] results in decreased methylation of PCDHAC2 gene (PMID 20938992)
- [Methionine deficiency co-treated with Choline deficiency co-treated with Folic Acid deficiency] results in increased expression of PCDHB17 mRNA (PMID 20938992)
- [Methionine deficiency co-treated with Choline deficiency co-treated with Folic Acid deficiency] results in increased expression of PCDHB21 mRNA (PMID 20938992)
- [Methionine deficiency co-treated with Choline deficiency co-treated with Folic Acid deficiency] results in increased expression of PCDHB22 mRNA (PMID 20938992)
- [Methionine deficiency co-treated with Choline deficiency co-treated with Folic Acid deficiency] results in increased expression of PCDHB7 mRNA (PMID 20938992)
- [Methionine deficiency co-treated with Choline deficiency co-treated with Folic Acid deficiency] results in increased methylation of PCDHGA11 gene (PMID 20938992)
- [Methionine deficiency co-treated with Choline deficiency co-treated with Folic Acid deficiency] results in increased methylation of PCDHGB8 gene (PMID 20938992)
- [1,2-Dimethylhydrazine co-treated with Folic Acid] results in decreased expression of PCED1A mRNA (PMID 22206623)
- [1,2-Dimethylhydrazine co-treated with Folic Acid] results in increased expression of PCED1B mRNA (PMID 22206623)
- [1,2-Dimethylhydrazine co-treated with Folic Acid] results in decreased expression of PCGF1 mRNA (PMID 22206623)
- [Methionine deficiency co-treated with Choline deficiency co-treated with Folic Acid deficiency] results in decreased methylation of PCGF1 gene (PMID 20938992)
- icariin inhibits the reaction [Folic Acid results in decreased expression of PCK1 protein] (PMID 38272249)
- [Methionine deficiency co-treated with Choline deficiency co-treated with Folic Acid deficiency] results in increased expression of PCK2 mRNA (PMID 20938992)
- [1,2-Dimethylhydrazine co-treated with Folic Acid] results in decreased expression of PCLAF mRNA (PMID 22206623)
- Folic Acid inhibits the reaction [1,2-Dimethylhydrazine results in decreased expression of PCLO mRNA] (PMID 22206623)
- [1,2-Dimethylhydrazine co-treated with Folic Acid] results in decreased expression of PCMT1 mRNA (PMID 22206623)
- [1,2-Dimethylhydrazine co-treated with Folic Acid] results in decreased expression of PCMTD1 mRNA (PMID 22206623)
- [Methionine deficiency co-treated with Choline deficiency co-treated with Folic Acid deficiency] results in decreased expression of PCMTD1 mRNA (PMID 20938992)
- [1,2-Dimethylhydrazine co-treated with Folic Acid] results in decreased expression of PCNA mRNA (PMID 22206623)
- Gefitinib inhibits the reaction [Folic Acid results in increased expression of PCNA protein] (PMID 23255615)
- [1,2-Dimethylhydrazine co-treated with Folic Acid] results in decreased expression of PCNP mRNA (PMID 22206623)
- [Methionine deficiency co-treated with Choline deficiency co-treated with Folic Acid deficiency] results in decreased methylation of PCNP gene (PMID 20938992)
- [1,2-Dimethylhydrazine co-treated with Folic Acid] results in decreased expression of PCNX3 mRNA (PMID 22206623)
- [Methionine deficiency co-treated with Choline deficiency co-treated with Folic Acid deficiency] results in increased expression of PCP4L1 mRNA (PMID 20938992)
- Folic Acid inhibits the reaction [1,2-Dimethylhydrazine results in decreased expression of PCSK1N mRNA] (PMID 22206623)
- [Methionine deficiency co-treated with Choline deficiency co-treated with Folic Acid deficiency] results in increased methylation of PCSK1N gene (PMID 20938992)
- [Methionine deficiency co-treated with Choline deficiency co-treated with Folic Acid deficiency] results in decreased expression of PCSK5 mRNA (PMID 20938992)
- [Methionine deficiency co-treated with Choline deficiency co-treated with Folic Acid deficiency] results in decreased expression of PCSK6 mRNA (PMID 20938992)
- [1,2-Dimethylhydrazine co-treated with Folic Acid] results in decreased expression of PCSK7 mRNA (PMID 22206623)
- [Methionine deficiency co-treated with Choline deficiency co-treated with Folic Acid deficiency] results in decreased expression of PCTP mRNA (PMID 20938992)
- [1,2-Dimethylhydrazine co-treated with Folic Acid] results in decreased expression of PCYOX1 mRNA (PMID 22206623)
- [1,2-Dimethylhydrazine co-treated with Folic Acid] results in decreased expression of PDAP1 mRNA (PMID 22206623)
- [1,2-Dimethylhydrazine co-treated with Folic Acid] results in decreased expression of PDCD10 mRNA (PMID 22206623)
- [1,2-Dimethylhydrazine co-treated with Folic Acid] results in decreased expression of PDCD2 mRNA (PMID 22206623)
- [1,2-Dimethylhydrazine co-treated with Folic Acid] results in decreased expression of PDCD2L mRNA (PMID 22206623)
- [1,2-Dimethylhydrazine co-treated with Folic Acid] results in decreased expression of PDCD5 mRNA (PMID 22206623)
- [Methionine deficiency co-treated with Choline deficiency co-treated with Folic Acid deficiency] results in decreased methylation of PDCD5 gene (PMID 20938992)
- [1,2-Dimethylhydrazine co-treated with Folic Acid] results in decreased expression of PDCD6 mRNA (PMID 22206623)
- [Methionine deficiency co-treated with Choline deficiency co-treated with Folic Acid deficiency] results in decreased methylation of PDE10A gene (PMID 20938992)
- [Methionine deficiency co-treated with Choline deficiency co-treated with Folic Acid deficiency] results in increased expression of PDE1A mRNA (PMID 20938992)
- [1,2-Dimethylhydrazine co-treated with Folic Acid] results in increased expression of PDE1B mRNA (PMID 22206623)
- [Methionine deficiency co-treated with Choline deficiency co-treated with Folic Acid deficiency] results in increased expression of PDE1B mRNA (PMID 20938992)
- [Methionine deficiency co-treated with Choline deficiency co-treated with Folic Acid deficiency] results in increased methylation of PDE1B gene (PMID 20938992)
- [1,2-Dimethylhydrazine co-treated with Folic Acid] results in decreased expression of PDE4A mRNA (PMID 22206623)
- [1,2-Dimethylhydrazine co-treated with Folic Acid] results in increased expression of PDE4DIP mRNA (PMID 22206623)
- [Methionine deficiency co-treated with Choline deficiency co-treated with Folic Acid deficiency] results in decreased expression of PDE4DIP mRNA (PMID 20938992)
- [1,2-Dimethylhydrazine co-treated with Folic Acid] results in decreased expression of PDE6D mRNA (PMID 22206623)
- [1,2-Dimethylhydrazine co-treated with Folic Acid] results in decreased expression of PDE9A mRNA (PMID 22206623)
- [Methionine deficiency co-treated with Choline deficiency co-treated with Folic Acid deficiency] results in increased methylation of PDGFA gene (PMID 20938992)
- [Methionine deficiency co-treated with Choline deficiency co-treated with Folic Acid deficiency] results in decreased methylation of and results in increased expression of PDGFB (PMID 20938992)
- [Methionine deficiency co-treated with Choline deficiency co-treated with Folic Acid deficiency] results in decreased methylation of PDGFB gene (PMID 20938992)
- [Methionine deficiency co-treated with Choline deficiency co-treated with Folic Acid deficiency] results in increased expression of PDGFB mRNA (PMID 20938992)
- [Methionine deficiency co-treated with Choline deficiency co-treated with Folic Acid deficiency] results in decreased methylation of and results in increased expression of PDGFC (PMID 20938992)
- [Methionine deficiency co-treated with Choline deficiency co-treated with Folic Acid deficiency] results in decreased methylation of PDGFC gene (PMID 20938992)
- [Methionine deficiency co-treated with Choline deficiency co-treated with Folic Acid deficiency] results in increased expression of PDGFC mRNA (PMID 20548288, 20938992)
- [Methionine deficiency co-treated with Choline deficiency co-treated with Folic Acid deficiency] results in increased expression of PDGFD mRNA (PMID 20548288, 20938992)
- [1,2-Dimethylhydrazine co-treated with Folic Acid] results in increased expression of PDGFRA mRNA (PMID 22206623)
- [Methionine deficiency co-treated with Choline deficiency co-treated with Folic Acid deficiency] results in increased expression of PDGFRA mRNA (PMID 20548288, 20938992)
- [Methionine deficiency co-treated with Choline deficiency co-treated with Folic Acid deficiency] results in increased expression of PDGFRB mRNA (PMID 20938992)
- [1,2-Dimethylhydrazine co-treated with Folic Acid] results in decreased expression of PDHA1 mRNA (PMID 22206623)
- [1,2-Dimethylhydrazine co-treated with Folic Acid] results in decreased expression of PDHB mRNA (PMID 22206623)
- [Methionine deficiency co-treated with Choline deficiency co-treated with Folic Acid deficiency] results in decreased expression of PDHX mRNA (PMID 20938992)
- Folic Acid inhibits the reaction [1,2-Dimethylhydrazine results in increased expression of PDIA4 mRNA] (PMID 22206623)
- [Methionine deficiency co-treated with Choline deficiency co-treated with Folic Acid deficiency] results in decreased methylation of PDIA6 gene (PMID 20938992)
- [1,2-Dimethylhydrazine co-treated with Folic Acid] results in decreased expression of PDK3 mRNA (PMID 22206623)
- [Methionine deficiency co-treated with Choline deficiency co-treated with Folic Acid deficiency] results in decreased methylation of and results in increased expression of PDK3 (PMID 20938992)
- [Methionine deficiency co-treated with Choline deficiency co-treated with Folic Acid deficiency] results in decreased methylation of PDK3 gene (PMID 20938992)
- [Methionine deficiency co-treated with Choline deficiency co-treated with Folic Acid deficiency] results in increased expression of PDK3 mRNA (PMID 20938992)
- [Methionine deficiency co-treated with Choline deficiency co-treated with Folic Acid deficiency] results in increased expression of PDK4 mRNA (PMID 20938992)
- [Methionine deficiency co-treated with Choline deficiency co-treated with Folic Acid deficiency] results in increased expression of PDLIM3 mRNA (PMID 20938992)
- [1,2-Dimethylhydrazine co-treated with Folic Acid] results in decreased expression of PDLIM5 mRNA (PMID 22206623)
- [Methionine deficiency co-treated with Choline deficiency co-treated with Folic Acid deficiency] results in increased expression of PDLIM7 mRNA (PMID 20938992)
- [Methionine deficiency co-treated with Choline deficiency co-treated with Folic Acid deficiency] results in increased expression of PDP1 mRNA (PMID 20938992)
- [1,2-Dimethylhydrazine co-treated with Folic Acid] results in increased expression of PDPK1 mRNA (PMID 22206623)
- Folic Acid deficiency inhibits the reaction [succinylsulfathiazole results in decreased expression of PDPK1 protein] (PMID 33957263)
- [1,2-Dimethylhydrazine co-treated with Folic Acid] results in decreased expression of PDRG1 mRNA (PMID 22206623)
- [1,2-Dimethylhydrazine co-treated with Folic Acid] results in decreased expression of PDSS1 mRNA (PMID 22206623)
- [Methionine deficiency co-treated with Choline deficiency co-treated with Folic Acid deficiency] results in increased methylation of PDSS1 gene (PMID 20938992)
- [Methionine deficiency co-treated with Choline deficiency co-treated with Folic Acid deficiency] results in decreased methylation of PDX1 gene (PMID 20938992)
- Folic Acid inhibits the reaction [1,2-Dimethylhydrazine results in increased expression of PDXDC1 mRNA] (PMID 22206623)
- [Methionine deficiency co-treated with Choline deficiency co-treated with Folic Acid deficiency] results in decreased expression of PDXK mRNA (PMID 20938992)
- [1,2-Dimethylhydrazine co-treated with Folic Acid] results in increased expression of PDYN mRNA (PMID 22206623)
- [1,2-Dimethylhydrazine co-treated with Folic Acid] results in decreased expression of PDZD11 mRNA (PMID 22206623)
- [Methionine deficiency co-treated with Choline deficiency co-treated with Folic Acid deficiency] results in increased methylation of PDZD4 gene (PMID 20938992)
- [Methionine deficiency co-treated with Choline deficiency co-treated with Folic Acid deficiency] results in increased methylation of PDZRN3 gene (PMID 20938992)
- [Methionine deficiency co-treated with Choline deficiency co-treated with Folic Acid deficiency] results in increased expression of PEA15 mRNA (PMID 20938992)
- [1,2-Dimethylhydrazine co-treated with Folic Acid] results in increased expression of PEA15A mRNA (PMID 22206623)
- Folic Acid inhibits the reaction [1,2-Dimethylhydrazine results in increased expression of PEBP1 mRNA] (PMID 22206623)
- [Methionine deficiency co-treated with Choline deficiency co-treated with Folic Acid deficiency] results in increased methylation of PEBP1 gene (PMID 20938992)
- [1,2-Dimethylhydrazine co-treated with Folic Acid] results in decreased expression of PECR mRNA (PMID 22206623)
- [1,2-Dimethylhydrazine co-treated with Folic Acid] results in decreased expression of PEF1 mRNA (PMID 22206623)
- [Methionine deficiency co-treated with Choline deficiency co-treated with Folic Acid deficiency] results in decreased methylation of PELI1 gene (PMID 20938992)
- [1,2-Dimethylhydrazine co-treated with Folic Acid] results in decreased expression of PELI2 mRNA (PMID 22206623)
- [Methionine deficiency co-treated with Choline deficiency co-treated with Folic Acid deficiency] results in increased methylation of PELI3 gene (PMID 20938992)
- [1,2-Dimethylhydrazine co-treated with Folic Acid] results in decreased expression of PELO mRNA (PMID 22206623)
- [1,2-Dimethylhydrazine co-treated with Folic Acid] results in decreased expression of PELP1 mRNA (PMID 22206623)
- [1,2-Dimethylhydrazine co-treated with Folic Acid] results in increased expression of PENK mRNA (PMID 22206623)
- [1,2-Dimethylhydrazine co-treated with Folic Acid] results in decreased expression of PEPD mRNA (PMID 22206623)
- [1,2-Dimethylhydrazine co-treated with Folic Acid] results in increased expression of PER1 mRNA (PMID 22206623)
- [Methionine co-treated with Choline co-treated with Folic Acid co-treated with Betaine co-treated with Vitamin B 12 co-treated with Zinc] results in increased expression of PER2 mRNA (PMID 33549593)
- [Methionine deficiency co-treated with Choline deficiency co-treated with Folic Acid deficiency] results in decreased expression of PER3 mRNA (PMID 20938992)
- [1,2-Dimethylhydrazine co-treated with Folic Acid] results in decreased expression of PERP mRNA (PMID 22206623)
- Folic Acid inhibits the reaction [1,2-Dimethylhydrazine results in increased expression of PES1 mRNA] (PMID 22206623)
- [Methionine deficiency co-treated with Choline deficiency co-treated with Folic Acid deficiency] results in increased expression of PES1 mRNA (PMID 20938992)
- [Methionine deficiency co-treated with Choline deficiency co-treated with Folic Acid deficiency] results in decreased methylation of PEX11G gene (PMID 20938992)
- [Methionine deficiency co-treated with Choline deficiency co-treated with Folic Acid deficiency] results in increased methylation of and results in decreased expression of PEX12 (PMID 20938992)
- [Methionine deficiency co-treated with Choline deficiency co-treated with Folic Acid deficiency] results in increased methylation of PEX12 gene (PMID 20938992)
- [1,2-Dimethylhydrazine co-treated with Folic Acid] results in decreased expression of PEX13 mRNA (PMID 22206623)
- [1,2-Dimethylhydrazine co-treated with Folic Acid] results in decreased expression of PEX16 mRNA (PMID 22206623)
- Folic Acid inhibits the reaction [1,2-Dimethylhydrazine results in increased expression of PEX19 mRNA] (PMID 22206623)
- Folic Acid inhibits the reaction [1,2-Dimethylhydrazine results in increased expression of PEX26 mRNA] (PMID 22206623)
- [1,2-Dimethylhydrazine co-treated with Folic Acid] results in increased expression of PEX5 mRNA (PMID 22206623)
- Folic Acid inhibits the reaction [1,2-Dimethylhydrazine results in increased expression of PEX6 mRNA] (PMID 22206623)
- [1,2-Dimethylhydrazine co-treated with Folic Acid] results in decreased expression of PEX7 mRNA (PMID 22206623)
- icariin inhibits the reaction [Folic Acid results in increased expression of PF4 protein] (PMID 38272249)
- [Methionine deficiency co-treated with Choline deficiency co-treated with Folic Acid deficiency] results in increased expression of PF4 mRNA (PMID 20938992)
- Folic Acid inhibits the reaction [1,2-Dimethylhydrazine results in increased expression of PFDN2 mRNA] (PMID 22206623)
- [Methionine deficiency co-treated with Choline deficiency co-treated with Folic Acid deficiency] results in decreased methylation of PFDN4 gene (PMID 20938992)
- [1,2-Dimethylhydrazine co-treated with Folic Acid] results in decreased expression of PFDN6 mRNA (PMID 22206623)
- [Methionine deficiency co-treated with Choline deficiency co-treated with Folic Acid deficiency] results in decreased methylation of and results in increased expression of PFKFB2 (PMID 20938992)
- [Methionine deficiency co-treated with Choline deficiency co-treated with Folic Acid deficiency] results in decreased methylation of PFKFB2 gene (PMID 20938992)
- [Methionine deficiency co-treated with Choline deficiency co-treated with Folic Acid deficiency] results in increased expression of PFKFB2 mRNA (PMID 20938992)
- [1,2-Dimethylhydrazine co-treated with Folic Acid] results in decreased expression of PFKFB4 mRNA (PMID 22206623)
- [Methionine deficiency co-treated with Choline deficiency co-treated with Folic Acid deficiency] results in increased expression of PFKFB4 mRNA (PMID 20938992)
- [1,2-Dimethylhydrazine co-treated with Folic Acid] results in decreased expression of PFKL mRNA (PMID 22206623)
- [1,2-Dimethylhydrazine co-treated with Folic Acid] results in decreased expression of PFKM mRNA (PMID 22206623)
- [Methionine deficiency co-treated with Choline deficiency co-treated with Folic Acid deficiency] results in increased expression of PFKP mRNA (PMID 20938992)
- Folic Acid inhibits the reaction [1,2-Dimethylhydrazine results in increased expression of PFN1 mRNA] (PMID 22206623)
